RHEA:63920: sphinga-4E,14Z-dienine + octadecanoyl-CoA = N-octadecanoyl-sphinga-4E,14Z-dienine + CoA + H(+)

Left side:
- sphinga-4E,14Z-dienine [sphinga-4E,14Z-dienine(1+)]: CHEBI:83568; formula C18H36NO2, charge 1; SMILES CCC/C=C\CCCCCCCC/C=C/[C@@H](O)[C@@H]([NH3+])CO
- octadecanoyl-CoA [stearoyl-CoA(4−)]: CHEBI:57394; formula C39H66N7O17P3S, charge -4; SMILES CCCCCCCCCCCCCCCCCC(=O)SCCNC(=O)CCNC(=O)[C@H](O)C(C)(C)COP(=O)([O-])OP(=O)([O-])OC[C@H]1O[C@@H](n2cnc3c(N)ncnc32)[C@H](O)[C@@H]1OP(=O)([O-])[O-]
Right side:
- N-octadecanoyl-sphinga-4E,14Z-dienine [N-octadecanoyl-(4E,14Z)-sphingadienine]: CHEBI:136461; formula C36H69NO3, charge 0; SMILES CCC/C=C\CCCCCCCC/C=C/[C@@H](O)[C@H](CO)NC(=O)CCCCCCCCCCCCCCCCC
- CoA [coenzyme A(4−)]: CHEBI:57287; formula C21H32N7O16P3S, charge -4; SMILES CC(C)(COP(=O)([O-])OP(=O)([O-])OC[C@H]1O[C@@H](n2cnc3c(N)ncnc32)[C@H](O)[C@@H]1OP(=O)([O-])[O-])[C@@H](O)C(=O)NCCC(=O)NCCS
- H(+) [hydron]: CHEBI:15378; formula H, charge 1; SMILES [H+]
Reaction SMILES (left to right): CCC/C=C\CCCCCCCC/C=C/[C@@H](O)[C@@H]([NH3+])CO.CCCCCCCCCCCCCCCCCC(=O)SCCNC(=O)CCNC(=O)[C@H](O)C(C)(C)COP(=O)([O-])OP(=O)([O-])OC[C@H]1O[C@@H](N2C=NC3=C2N=CN=C3N)[C@H](O)[C@@H]1OP(=O)([O-])[O-]>>CCC/C=C\CCCCCCCC/C=C/[C@@H](O)[C@H](CO)NC(=O)CCCCCCCCCCCCCCCCC.CC(C)(COP(=O)([O-])OP(=O)([O-])OC[C@H]1O[C@@H](N2C=NC3=C2N=CN=C3N)[C@H](O)[C@@H]1OP(=O)([O-])[O-])[C@@H](O)C(=O)NCCC(=O)NCCS.[H+]
Status: approved, chemically balanced.
Specific form of: a sphingoid base + octadecanoyl-CoA = an N-octadecanoyl-sphingoid base + CoA + H(+) (RHEA:61476); sphinga-4E,14Z-dienine + a fatty acyl-CoA = an N-acyl-sphinga-4E,14Z-dienine + CoA + H(+) (RHEA:63944)

Literature: PMID:31916624
